Reactive Intermediate Deaminase A, chloroplastic (RIDA, UniProt Q94JQ4)

Organism: Arabidopsis thaliana
EC: 3.5.99.10

Function:
Hydrolyzes the Ser-derived enamine/imine product of Thr dehydratase, protecting the plastidial branched-chain aminotransferase BCAT3 (AC Q9M401) from inactivation. Involved in Ile biosynthesis.

Reactions catalysed:
2-iminopropanoate + Water + Hydrogen Ion => Ammonium + Pyruvic acid